RPL3L (ribosomal protein L3-like)
Signalling relations curated in SPIKE. Organism: Homo sapiens.

Member of: Ribosomal proteins (family); 60S ribosomal complex (complex)